Regulon: LexA regulon
Species: Silicibacter pomeroyi DSS-3
Database: RegPrecise 3
Biological process: SOS response
Effector: DNA damage
Regulator family: LexA
Regulator locus tag: SPO2154
Regulog: LexA - Rhodobacterales
Regulator type: Transcription factor
Regulation mode: repressor
Size: 8 genes in 6 operons
Method: comparative genomics reconstruction; positions are relative to the first gene's start codon

Regulated operons:
Operon uvrD
  Site: GAACAAGCCGTGAAC at -113 (score 1.1)
  uvrD (SPO1174): ATP-dependent DNA helicase II
Operon lexA
  Site: ACACAAAACAAGAAC at -59 (score -0.3)
  lexA (SPO2154): SOS-response repressor and protease LexA (EC 3.4.21.88)
Operon ruvC-ruvA-ruvB
  Site: GTTCCCCTTTCGTGC at -60 (score 5.1)
  ruvC (SPO3117): Crossover junction endodeoxyribonuclease RuvC (EC 3.1.22.4)
  ruvA (SPO3116): Holliday junction DNA helicase RuvA
  ruvB (SPO3115): Holliday junction DNA helicase RuvB
Operon uvrA
  Site: GTTCTCTTTACGTTC at -81 (score 5.2)
  uvrA (SPO2218): Excinuclease ABC subunit A
Operon recA
  Sites: GTTCTCTTTTTGATC at -109 (score 5.1); GAACAAGAGGTGAAC at -87 (score 1.2)
  recA (SPO2034): Recombinase A
Operon PF06319
  Site: GTTCACCTATTGTTC at -20 (score 5)
  PF06319 (SPO1766): Transcription elongation factor
